Proposed model by which CCR7 regulated NFKB/VEGF pathway and induced angiogenesis in esophageal squamous carcinoma cells
CCR7 enhances the angiogenic capacity of esophageal squamous carcinoma cells in vitro via activation of the NF-κB/VEGF signaling pathway. Qing-Yong Cai, et al. Am J Transl Res. 2017;9(7):3282-3292. PMC5553878, F6

Proposed model by which CCR7 regulated NF-κB/VEGF pathway and induced angiogenesis in esophageal squamous carcinoma cells.

Possible Homo sapiens genes, matched automatically to the figure's text: CCR7, VEGFA, VEGFC
